SIVA1: innate immunity interactions
Curated in InnateDB. Organism: Homo sapiens.

- APP physically associates with SIVA1 (physical association). protein array, PMID 21832049